Il5ra (MGI:MGI:96558)
Organism: Mus musculus
Type: Gene Ontology causal activity model

Annotated activities:
- Il5ra acts causally upstream of or within inflammatory response to antigenic stimulus [mutant phenotype: PMID 10848907]
- Il5ra acts causally upstream of or within regulation of interleukin-5 production [mutant phenotype: PMID 10848907]
- Il5ra acts causally upstream of or within obsolete cellular response to organic substance [mutant phenotype: PMID 10848907]